Kinetic measurements of one enzymatic reaction
Homo sapiens: unspecific monooxygenase (EC 1.14.14.1).
  - forward direction; rate law Michaelis-Menten; recombinant; pH 7.5, 37 °C; kcat/Km(Benzo[a]pyrene-7,8-diol) 4000 M^-1 s^-1, concentration(NADPH) 0.00114 M, concentration(Benzo[a]pyrene-7,8-diol) 0 to 1e-05 M, kcat 0.019 ± 0.002167 s^-1, concentration(unknown compound) 2.5e-08 M, Km(Benzo[a]pyrene-7,8-diol) 4.67e-06 ± 1.13e-06 M
  - forward direction; rate law Michaelis-Menten; recombinant; pH 7.5, 37 °C; kcat 0.0225 ± 0.001333 s^-1, concentration(NADPH) 0.00114 M, concentration(Benzo[a]pyrene-7,8-diol) 0 to 1e-05 M, kcat/Km(Benzo[a]pyrene-7,8-diol) 2.083e+04 M^-1 s^-1, concentration(unknown compound) 2.5e-08 M, Km(Benzo[a]pyrene-7,8-diol) 1.08e-06 ± 2.6e-07 M
  - forward direction; rate law Michaelis-Menten; recombinant; pH 7.5, 37 °C; concentration(Benzo[a]pyrene-7,8-diol) 0 to 1e-05 M, concentration(unknown compound) 2.5e-08 M, Km(Benzo[a]pyrene-7,8-diol) 1.84e-06 ± 2.5e-07 M, kcat/Km(Benzo[a]pyrene-7,8-diol) 9167 M^-1 s^-1, kcat 0.017 ± 0.0006667 s^-1, concentration(NADPH) 0.00114 M
  - forward direction; rate law Michaelis-Menten; recombinant; pH 7.5, 37 °C; concentration(Benzo[a]pyrene-7,8-diol) 0 to 1e-05 M, concentration(NADPH) 0.00114 M, concentration(unknown compound) 2.5e-08 M, Km(Benzo[a]pyrene-7,8-diol) 7.6e-07 ± 2e-07 M, kcat/Km(Benzo[a]pyrene-7,8-diol) 9667 M^-1 s^-1, kcat 0.007333 ± 0.0005 s^-1
  - forward direction; rate law Michaelis-Menten; recombinant; pH 7.5, 37 °C; Km(Benzo[a]pyrene-7,8-diol) 2.9e-06 ± 5.2e-07 M, concentration(Benzo[a]pyrene-7,8-diol) 0 to 1e-05 M, concentration(unknown compound) 2.5e-08 M, kcat 0.012 ± 0.0008333 s^-1, kcat/Km(Benzo[a]pyrene-7,8-diol) 4333 M^-1 s^-1, concentration(NADPH) 0.00114 M
  - forward direction; rate law Michaelis-Menten; recombinant; pH 7.5, 37 °C; kcat 0.01567 ± 0.0008333 s^-1, kcat/Km(Benzo[a]pyrene-7,8-diol) 2.05e+04 M^-1 s^-1, Km(Benzo[a]pyrene-7,8-diol) 7.6e-07 ± 2e-07 M, concentration(NADPH) 0.00114 M, concentration(unknown compound) 2.5e-08 M, concentration(Benzo[a]pyrene-7,8-diol) 0 to 1e-05 M
  - forward direction; rate law Michaelis-Menten; recombinant; pH 7.5, 37 °C; concentration(NADPH) 0.00114 M, Km(Benzo[a]pyrene-7,8-diol) 2.56e-06 ± 4.3e-07 M, kcat/Km(Benzo[a]pyrene-7,8-diol) 6500 M^-1 s^-1, concentration(unknown compound) 2.5e-08 M, concentration(Benzo[a]pyrene-7,8-diol) 0 to 1e-05 M, kcat 0.01667 ± 0.001 s^-1
  - forward direction; rate law Michaelis-Menten; recombinant; pH 7.5, 37 °C; Km(Benzo[a]pyrene-7,8-diol) 1.71e-06 ± 4.9e-07 M, kcat 0.01067 ± 0.001 s^-1, concentration(unknown compound) 2.5e-08 M, kcat/Km(Benzo[a]pyrene-7,8-diol) 6167 M^-1 s^-1, concentration(NADPH) 0.00114 M, concentration(Benzo[a]pyrene-7,8-diol) 0 to 1e-05 M
  - forward direction; rate law Michaelis-Menten; recombinant; pH 7.5, 37 °C; concentration(NADPH) 0.00114 M, Km(Benzo[a]pyrene-7,8-diol) 2.08e-06 ± 7.5e-07 M, kcat/Km(Benzo[a]pyrene-7,8-diol) 6667 M^-1 s^-1, concentration(Benzo[a]pyrene-7,8-diol) 0 to 1e-05 M, concentration(unknown compound) 2.5e-08 M, kcat 0.014 ± 0.002 s^-1
  - forward direction; rate law Michaelis-Menten; recombinant; pH 7.5, 37 °C; kcat/Km(Benzo[a]pyrene-7,8-diol) 1.067e+04 M^-1 s^-1, concentration(Benzo[a]pyrene-7,8-diol) 0 to 1e-05 M, concentration(unknown compound) 2.5e-08 M, kcat 0.011 ± 0.0008333 s^-1, Km(Benzo[a]pyrene-7,8-diol) 1.04e-06 ± 3.1e-07 M
  - forward direction; rate law Michaelis-Menten; recombinant; pH 7.5, 37 °C; concentration(Benzo[a]pyrene-7,8-diol) 0 to 1e-05 M, Km(Benzo[a]pyrene-7,8-diol) 1.73e-06 ± 2.4e-07 M, concentration(unknown compound) 2.5e-08 M, concentration(NADPH) 0.00114 M, kcat 0.0115 ± 0.0005 s^-1, kcat/Km(Benzo[a]pyrene-7,8-diol) 6667 M^-1 s^-1
  - forward direction; rate law Michaelis-Menten; recombinant; pH 7.5, 37 °C; kcat/Km(Benzo[a]pyrene-7,8-diol) 6667 M^-1 s^-1, Km(Benzo[a]pyrene-7,8-diol) 1.94e-06 ± 4e-07 M, kcat 0.013 ± 0.001 s^-1, concentration(Benzo[a]pyrene-7,8-diol) 0 to 1e-05 M, concentration(unknown compound) 2.5e-08 M, concentration(NADPH) 0.00114 M
  - forward direction; rate law Michaelis-Menten; recombinant; pH 7.5, 37 °C; concentration(unknown compound) 2.5e-08 M, Km(Benzo[a]pyrene-7,8-diol) 8.6e-07 ± 2.5e-07 M, kcat 0.01133 ± 0.0006667 s^-1, concentration(Benzo[a]pyrene-7,8-diol) 0 to 1e-05 M, concentration(NADPH) 0.00114 M, kcat/Km(Benzo[a]pyrene-7,8-diol) 1.317e+04 M^-1 s^-1
  - forward direction; rate law Michaelis-Menten; recombinant; pH 7.5, 37 °C; Km(Benzo[a]pyrene-7,8-diol) 1.25e-06 ± 2.7e-07 M, concentration(NADPH) 0.00114 M, kcat/Km(Benzo[a]pyrene-7,8-diol) 7000 M^-1 s^-1, concentration(Benzo[a]pyrene-7,8-diol) 0 to 1e-05 M, concentration(unknown compound) 2.5e-08 M, kcat 0.008833 ± 0.0005 s^-1
  - forward direction; rate law Michaelis-Menten; recombinant; pH 7.5, 37 °C; Km(Benzo[a]pyrene-7,8-diol) 1.29e-06 ± 3.2e-07 M, kcat 0.01283 ± 0.001 s^-1, concentration(Benzo[a]pyrene-7,8-diol) 0 to 1e-05 M, kcat/Km(Benzo[a]pyrene-7,8-diol) 9833 M^-1 s^-1, concentration(NADPH) 0.00114 M, concentration(unknown compound) 2.5e-08 M
  - forward direction; rate law Michaelis-Menten; recombinant; pH 7.5, 37 °C; concentration(Benzo[a]pyrene-7,8-diol) 0 to 1e-05 M, concentration(unknown compound) 2.5e-08 M, kcat 0.009333 ± 0.0006667 s^-1, kcat/Km(Benzo[a]pyrene-7,8-diol) 7000 M^-1 s^-1, Km(Benzo[a]pyrene-7,8-diol) 1.32e-06 ± 3.2e-07 M, concentration(NADPH) 0.00114 M
  - forward direction; rate law Michaelis-Menten; recombinant; pH 7.5, 37 °C; concentration(NADPH) 0.00114 M, concentration(Benzo[a]pyrene-7,8-diol) 0 to 1e-05 M, kcat/Km(Benzo[a]pyrene-7,8-diol) 5500 ± 2000 M^-1 s^-1, kcat 0.01417 ± 0.002833 s^-1, concentration(unknown compound) 2.5e-08 M, Km(Benzo[a]pyrene-7,8-diol) 2.79e-06 ± 8e-07 M
  - forward direction; rate law Michaelis-Menten; recombinant; pH 7.5, 37 °C; Km(Benzo[a]pyrene-7,8-diol) 1.38e-06 ± 2.5e-07 M, concentration(NADPH) 0.00114 M, kcat/Km(Benzo[a]pyrene-7,8-diol) 1.133e+04 ± 5833 M^-1 s^-1, concentration(unknown compound) 2.5e-08 M, concentration(Benzo[a]pyrene-7,8-diol) 0 to 1e-05 M, kcat 0.01467 ± 0.005167 s^-1
  - forward direction; rate law Michaelis-Menten; recombinant; pH 7.5, 37 °C; Km(Benzo[a]pyrene-7,8-diol) 1.71e-06 ± 6.1e-07 M, kcat 0.012 ± 0.004 s^-1, concentration(Benzo[a]pyrene-7,8-diol) 0 to 1e-05 M, concentration(unknown compound) 2.5e-08 M, concentration(NADPH) 0.00114 M, kcat/Km(Benzo[a]pyrene-7,8-diol) 8333 ± 6000 M^-1 s^-1
  - forward direction; rate law Michaelis-Menten; recombinant; pH 7.5, 37 °C; concentration(NADPH) 0.00114 M, Km(Benzo[a]pyrene-7,8-diol) 1.32e-06 ± 4.1e-07 M, concentration(Benzo[a]pyrene-7,8-diol) 0 to 1e-05 M, kcat/Km(Benzo[a]pyrene-7,8-diol) 6667 ± 3000 M^-1 s^-1, kcat 0.008 ± 0.002667 s^-1, concentration(unknown compound) 2.5e-08 M
  - forward direction; rate law Michaelis-Menten; recombinant; pH 7.5, 37 °C; concentration(NADPH) 0.00114 M, Km(Benzo[a]pyrene-7,8-diol) 1.79e-06 ± 4e-08 M, concentration(Benzo[a]pyrene-7,8-diol) 0 to 1e-05 M, kcat/Km(Benzo[a]pyrene-7,8-diol) 7000 ± 3667 M^-1 s^-1, kcat 0.01267 ± 0.006667 s^-1, concentration(unknown compound) 2.5e-08 M
  - forward direction; rate law Michaelis-Menten; recombinant; pH 7.5, 37 °C; concentration(Benzo[a]pyrene-7,8-diol) 0 to 1e-05 M, kcat 0.0105 ± 0.001667 s^-1, concentration(unknown compound) 2.5e-08 M, kcat/Km(Benzo[a]pyrene-7,8-diol) 4000 ± 1000 M^-1 s^-1, concentration(NADPH) 0.00114 M, Km(Benzo[a]pyrene-7,8-diol) 2.79e-06 ± 7.5e-07 M

Reaction: H+ + NADPH + O2 + Benzo[a]pyrene-7,8-diol <-> H2O + NADP+ + Benzo[a]pyrene-7,8-dihydrodiol-9,10-oxide (SABIO-RK)